PDXDC2P-NPIPB14P (Homo sapiens): relations recorded in Comparative Toxicogenomics Database

PDXDC2P-NPIPB14P is affected by 2,3,7,8-tetrachlorodibenzodioxine [PMID 21296121]; benzo[a]pyrene [PMID 22178795]; butanal [PMID 26079696]; crocidolite asbestos [PMID 29523930]; dexamethasone [PMID 25047013]; nickel atom [PMID 25583101]; sodium arsenite [PMID 34032870].